Mitochondrial fatty acid synthesis pathway
Bombyx mori pathway, WikiPathways WP5628
Classified as: citric acid cycle pathway; classic metabolic pathway

Schematic presentation of the sequence of events. The indicated abbreviations follow the nomenclature used for the human enzymes and proteins. ACC, acetyl-CoA carboxylase; MCT, malonyl-CoA transferase; ACP, acyl-carrier protein; KAS, ketoacyl synthase; KAR, ketoacyl reductase; HTD2, hydroxyacyl-thioester reductase type 2; ETR, enoyl-thioester reductase. [J. Kastaniotis et al 2010]
The original pathway (https://www.wikipathways.org/pathways/WP4317) was lifted into Bombyx mori.

Steps of the pathway:
- Acetyl-CoA [mitochondria] + (ATP, CO₂) leads to Malonyl-CoA [mitochondria] (catalysed by ACACA)
- Malonyl-CoA [mitochondria] leads to Malonyl-ACP [mitochondria] (catalysed by MCAT)
- Malonyl-ACP [mitochondria] leads to 3-Ketoacyl-ACP [mitochondria] + (ATP, CO₂) (catalysed by KAS [mitochondria])
- 3-Ketoacyl-ACP [mitochondria] + (H, NADPH) leads to 3-Hydroxyacyl-ACP [mitochondria] + NADP [mitochondria] (catalysed by HSD17B12 [mitochondria])
- 3-Hydroxyacyl-ACP [mitochondria] leads to Trans-2-enoyl-ACP [mitochondria] + water [mitochondria] (catalysed by HTD2 [mitochondria])
- Trans-2-enoyl-ACP [mitochondria] + (H, NADPH) leads to Acyl-ACP [mitochondria] + NADP [mitochondria] (catalysed by MECR)
- Acyl-ACP [mitochondria] leads to Acetyl/Acyl-ACP [mitochondria] (dashed line)
- Acyl-ACP [mitochondria] leads to Medium/Long-chain fatty acids [mitochondria]
- Acyl-ACP [mitochondria] leads to Octanoyl-ACP [mitochondria]
- Acetyl/Acyl-ACP [mitochondria] leads to 3-Ketoacyl-ACP [mitochondria] (catalysed by KAS [mitochondria])

Small molecules: H (CHEBI:15378), Malonyl-CoA (HMDB0001175), 3-Ketoacyl-ACP (CHEBI:57347), Malonyl-ACP (KEGG Compound C01209), Octanoyl-ACP (CHEBI:7725), Acetyl-CoA (HMDB0001206), ATP (HMDB0000538), CO₂ (HMDB0001967), 3-Hydroxyacyl-ACP (CHEBI:57318), Trans-2-enoyl-ACP (KEGG Compound C05748), Acyl-ACP, Medium/Long-chain fatty acids, Acetyl/Acyl-ACP (Wikidata Q59811305), NADP (HMDB0000217), NADPH (HMDB0000221), water (HMDB0002111)

Diagram labels: Mitochondrion
Notes on components:
- Acetyl-CoA: The ChEBI ID with the correct charge is: 57288
- ATP: The ChEBI ID with the correct charge is: 30616
- NADPH: The ChEBI ID with the correct charge is: 57783
References:
- Hidemasa Bono et al. (2022) Systematic Functional Annotation Workflow for Insects. Insects. DOI 10.3390/insects13070586
- Liu TC et al. (1993) Identification of two missense mutations in a dihydrolipoamide dehydrogenase-deficient patient. Proc Natl Acad Sci U S A. PMID 8506365
- Fernandez CA et al. (1995) Modeling of liver citric acid cycle and gluconeogenesis based on 13C mass isotopomer distribution analysis of intermediates. J Biol Chem. PMID 7730305
- Hiltunen JK et al. (2009) Mitochondrial fatty acid synthesis type II: more than just fatty acids. J Biol Chem. PMID 19028688
- Des Rosiers C et al. (1994) Reversibility of the mitochondrial isocitrate dehydrogenase reaction in the perfused rat liver. Evidence from isotopomer analysis of citric acid cycle intermediates. J Biol Chem. PMID 7961626
- Hiltunen JK et al. (2010) Mitochondrial fatty acid synthesis and respiration. Biochim Biophys Acta. PMID 20226757
- Krebs HA et al. (1952) The conversion of citrate into cis-aconitate and isocitrate in the presence of aconitase. Biochem J. PMID 13018271
- Hoek JB et al. (1988) Physiological roles of nicotinamide nucleotide transhydrogenase. Biochem J. PMID 3052428
- Lambeth DO et al. (2004) Expression of two succinyl-CoA synthetases with different nucleotide specificities in mammalian tissues. J Biol Chem. PMID 15234968
- Comte B et al. (2002) Reverse flux through cardiac NADP(+)-isocitrate dehydrogenase under normoxia and ischemia. Am J Physiol Heart Circ Physiol. PMID 12234803
- Johnson JD et al. (1998) Characterization of the ATP- and GTP-specific succinyl-CoA synthetases in pigeon. The enzymes incorporate the same alpha-subunit. J Biol Chem. PMID 9765290
- Sheu KF et al. (1999) The alpha-ketoglutarate dehydrogenase complex. Ann N Y Acad Sci. PMID 10672230
- Greksák M et al. (1982) Citrate synthesis in intact rat-liver mitochondria is irreversible. Eur J Biochem. PMID 7060582
- Lawson AM et al. (1976) Urinary organic acids in man. I. Normal patterns. Clin Chem. PMID 949837
- Des Rosiers C et al. (1995) Isotopomer analysis of citric acid cycle and gluconeogenesis in rat liver. Reversibility of isocitrate dehydrogenase and involvement of ATP-citrate lyase in gluconeogenesis. J Biol Chem. PMID 7730304
- Sazanov LA et al. (1994) Proton-translocating transhydrogenase and NAD- and NADP-linked isocitrate dehydrogenases operate in a substrate cycle which contributes to fine regulation of the tricarboxylic acid cycle activity in mitochondria. FEBS Lett. PMID 8187868
- Gabriel JL et al. (1986) Activity of purified NAD-specific isocitrate dehydrogenase at modulator and substrate concentrations approximating conditions in mitochondria. Metabolism. PMID 3724458